Organism: Homo sapiens
Source: PhosphoSitePlus regulatory sites

Modified sites with a known effect (2):
- K29 acetylation: LCEKCDGkCVICDSY | function: molecular association, regulation | process: carcinogenesis, induced; RNA splicing, induced; cell growth, induced; transcription, induced; signaling pathway regulation | protein binding: SF3B1 (induced) | note: fraction of 11 genes were commonly changed in differentially expressed genes, upregulation of KDM3A expression and activates the Wnt signaling pathway  in colorectal cancer | PMID 31054974
- Y36 phosphorylation: KCVICDSyVRPCTLV | domain PHF5 | process: cell cycle regulation; carcinogenesis, induced; cell motility, induced; cell growth, induced; cytoskeletal reorganization | PMID 36759599

Protein: PHF5A (PHD finger protein 5A)
Protein type: RNA splicing; RNA-binding
UniProt: Q7RTV0
